Reaction: 5-Acetamidopentanoate + NADH + H+ + CO2 <=> 6-Acetamido-2-oxohexanoate + NAD+ + H2O
KEGG reaction R04142

Equation:
5-Acetamidopentanoate + NADH + H+ + CO2 <=> 6-Acetamido-2-oxohexanoate + NAD+ + H2O

Compounds:
  H2O (C00001, H2O)
  NAD+ (C00003, C21H28N7O14P2)
  NADH (C00004, C21H29N7O14P2)
  CO2 (C00011, CO2)
  H+ (C00080, H)
  5-Acetamidopentanoate (C03087, C7H13NO3)
  6-Acetamido-2-oxohexanoate (C05548, C8H13NO4)

Substrate-product pairs:
  NAD+ / NADH (RC00001)
  5-Acetamidopentanoate / 6-Acetamido-2-oxohexanoate (RC00866)

Pathways:
  Lysine degradation (map00310)
  Metabolic pathways (map01100)

Enzymes:
  (EC 1.2.4.-)

Comment:
  oxidoreduction

Cross-references:
  RHEA: 42511

References:
  Large PJ and Robertson A. The route of lysine breakdown in Candida tropicalis. FEMS Microbiol Lett 66:209-13 (1991) PMID:1682209
